HSPA6: innate immunity interactions
Curated in InnateDB. Organism: Homo sapiens.

- Complex of 16 interactors (physical association). pull down, epithelial cell, embryonic kidney cell line, PMID 21827211
- HSPA6 interacts with Pglyrp1 (physical association). coimmunoprecipitation, PMID 14585845
- IL7R interacts with HSPA6 (physical association). anti bait coimmunoprecipitation, CD4-positive helper T cell, PMID 20167604
- PGLYRP1 interacts with HSPA6 (physical association). cross-linking study, lymphocyte, chronic myeloid leukemia cell line, PMID 17551095